A KEGG ortholog group

Functional classification:
  KEGG Orthology (KO) > Not Included in Pathway or Brite > Unclassified: genetic information processing > Transcription

The ortholog described above: protein LYRIC
KEGG ortholog K26435
Symbol: MTDH, AEG1

Genes in model organisms:
  Homo sapiens (human): MTDH
  Mus musculus (house mouse): Mtdh
  Rattus norvegicus (rat): Mtdh
  Danio rerio (zebrafish): mtdha, mtdhb

References:
  Britt DE et al. Identification of a novel protein, LYRIC, localized to tight junctions of polarized epithelial cells. Exp Cell Res 300:134-48 (2004) PMID:15383321
